Organism: Streptococcus mitis B6
Source: RegPrecise 3
Regulator type: RNA regulatory element
Size: 1 genes in 1 operons
Method: comparative genomics reconstruction; positions are relative to the first gene's start codon

Regulated operons:
- serS. Element: TATAATCATAGCAAC... at -204 (score 60.2). Genes: serS (smi_1689): Seryl-tRNA synthetase (EC 6.1.1.11).

Regulon: T-box(Ser) regulon
Biological process: Amino acid metabolism
Effector: Ser-tRNA
Regulator family: RF00230
Regulog: T-box(Ser) - Streptococcaceae
